Left side:
- N(6)-methyl-L-lysyl-[histone]: GENERIC:9846; reactive part N(6)-methyl-L-lysine residue (CHEBI:61929)
- acetyl-CoA [acetyl-CoA(4−)]: CHEBI:57288; formula C23H34N7O17P3S, charge -4; SMILES CC(=O)SCCNC(=O)CCNC(=O)[C@H](O)C(C)(C)COP(=O)([O-])OP(=O)([O-])OC[C@H]1O[C@@H](n2cnc3c(N)ncnc32)[C@H](O)[C@@H]1OP(=O)([O-])[O-]
Right side:
- N(6)-acetyl-N(6)-methyl-L-lysyl-[histone]: GENERIC:18984; reactive part N(6)-acetyl-N(6)-methyl-L-lysine residue (CHEBI:197459)
- CoA [coenzyme A(4−)]: CHEBI:57287; formula C21H32N7O16P3S, charge -4; SMILES CC(C)(COP(=O)([O-])OP(=O)([O-])OC[C@H]1O[C@@H](n2cnc3c(N)ncnc32)[C@H](O)[C@@H]1OP(=O)([O-])[O-])[C@@H](O)C(=O)NCCC(=O)NCCS
- H(+) [hydron]: CHEBI:15378; formula H, charge 1; SMILES [H+]
Reaction SMILES (left to right): *N[C@@H](CCCC[NH2+]C)C(*)=O.CC(=O)SCCNC(=O)CCNC(=O)[C@H](O)C(C)(C)COP(=O)([O-])OP(=O)([O-])OC[C@H]1O[C@@H](N2C=NC3=C2N=CN=C3N)[C@H](O)[C@@H]1OP(=O)([O-])[O-]>>*N[C@@H](CCCCN(C)C(C)=O)C(*)=O.CC(C)(COP(=O)([O-])OP(=O)([O-])OC[C@H]1O[C@@H](N2C=NC3=C2N=CN=C3N)[C@H](O)[C@@H]1OP(=O)([O-])[O-])[C@@H](O)C(=O)NCCC(=O)NCCS.[H+]
Status: approved, chemically balanced.

Enzymes curated in Swiss-Prot (2 proteins, 2 organisms):
- Homo sapiens (Human): EP300, Histone acetyltransferase p300 (Q09472; physiological direction left-to-right; experimental; PMID:37731000)
- Mus musculus (Mouse): Ep300, Histone acetyltransferase p300 (B2RWS6; physiological direction left-to-right; by similarity)

Literature: PMID:37731000

These participants make up RHEA:77775: N(6)-methyl-L-lysyl-[histone] + acetyl-CoA = N(6)-acetyl-N(6)-methyl-L-lysyl-[histone] + CoA + H(+)
